Reaction: Cytochrome c3 + 2 H2O = Cytochrome c2 + H2O2
Not balanced or not checked.
Compounds:
- Cytochrome c3 (MNXM731953; seedM:cpd00109), C42H42FeN8O8S2*4, charge -1, SMILES [*]NC(=O)[C@H](CSC(C)C1=C(C)C2=N/C1=C\C1=C(C)C(CCC(=O)[O-])=C3/C=C4\N=C(/C=C5/C(C)=C(C(C)SC[C@H](NC([*])=O)C(=O)N[*])/C(=C/2)N5[Fe+]N13)C(C)=C4CCC(=O)[O-])NC([*])=O
- H2O (WATER; mnx:WATER), H2O, charge 0, SMILES [H]O[H]
- Cytochrome c2 (MNXM731962; seedM:cpd00110), C42H42FeN8O8S2*4, charge -2, SMILES [*]NC(=O)[C@H](CSC(C)C1=C(C)C2=N/C1=C\C1=C(C)C(CCC(=O)[O-])=C3/C=C4\N=C(/C=C5/C(C)=C(C(C)SC[C@H](NC([*])=O)C(=O)N[*])/C(=C/2)N5[Fe]N13)C(C)=C4CCC(=O)[O-])NC([*])=O
- H2O2 (MNXM732620; chebi:16240), H2O2, charge 0, SMILES [H]OO[H]

The same reaction in each source database:
- ModelSEED: H2O2 + 2 H+ + Cytochrome c2+ = 2 H2O + Cytochrome c3+

Names: R_ferrocytochrome_c_hydrogen_peroxide_oxidoreductase; R_R00017_c

Source identifiers: ModelSEED rxn31382
MetaNetX MNXR179771
